Pathway figure: Differentially expressed proteins involved in HIF-1 signal pathway
Paper: iTRAQ-Based Quantitative Proteomic Analysis of the Potentiated and Dormant Antler Stem Cells. Zhen Dong, et al. Int J Mol Sci. 2016 Nov;17(11):1778. PMC5133779, F4
Automatic matches of the figure's words to Homo sapiens gene names (unchecked): IL6, TLR4, VHL, EPO, TFRC, TF, FH, HMOX1, SLC2A1, PDK1, IDH1, PCK2, ALDOA, ENO3, PGK1, LDHA

Caption: Differentially expressed proteins involved in HIF-1 signal pathway. Block in red: up-regulation; in green: down-regulation. Red arrow means that IDH1 and PCK2 are involved in the TCA cycle.
